MMRN1
Organism: Homo sapiens

Complexes listed under this subunit:
1. Multimerin-1 complex: MMRN1 x3 [ComplexPortal; PMID 22566882, 7642592, 16363244, 19175495, 9454761, 14755292, 19132231]